M_trehalose_mycolate_phosphate_2_cyclopropanated_rings (cpd16271) in ModelSEED biochemistry

formula C90H172O16P, charge -1, mass 1539.0

Formed in:
- H+ + Trehalose 6-phosphate + M_PPM_mycolate___2_cyclopropanated_rings <=> M_Polyprenyl_mannose + M_trehalose_mycolate_phosphate_2_cyclopropanated_rings (rxn11364)
Consumed in:
- M_trehalose_mycolate_phosphate_2_cyclopropanated_rings <=> Phosphate + M_trehalose_mycolate___2_cyclopropanated_rings (rxn11369)